higenamine
Mus musculus, Comparative Toxicogenomics Database, MeSH C012348

Interactions in context:
- [Caffeine co-treated with coclaurine co-treated with aegeline co-treated with higenamine co-treated with Yohimbine co-treated with Hydrolyzable Tannins] results in increased expression of ABCB4 mRNA (PMID 28843594)
- [Caffeine co-treated with coclaurine co-treated with aegeline co-treated with higenamine co-treated with Yohimbine co-treated with Hydrolyzable Tannins] results in increased expression of ABCC2 mRNA (PMID 28843594)
- [Caffeine co-treated with coclaurine co-treated with aegeline co-treated with higenamine co-treated with Yohimbine co-treated with Hydrolyzable Tannins] results in increased expression of ABCC3 mRNA (PMID 28843594)
- [Caffeine co-treated with coclaurine co-treated with aegeline co-treated with higenamine co-treated with Yohimbine co-treated with Hydrolyzable Tannins] results in increased expression of ALDOA mRNA (PMID 28843594)
- [Caffeine co-treated with coclaurine co-treated with aegeline co-treated with higenamine co-treated with Yohimbine co-treated with Hydrolyzable Tannins] results in increased expression of AVPR1A mRNA (PMID 28843594)
- [Caffeine co-treated with coclaurine co-treated with aegeline co-treated with higenamine co-treated with Yohimbine co-treated with Hydrolyzable Tannins] results in decreased expression of BHMT mRNA (PMID 28843594)
- [Caffeine co-treated with coclaurine co-treated with aegeline co-treated with higenamine co-treated with Yohimbine co-treated with Hydrolyzable Tannins] results in increased expression of CCNG1 mRNA (PMID 28843594)
- [Caffeine co-treated with coclaurine co-treated with aegeline co-treated with higenamine co-treated with Yohimbine co-treated with Hydrolyzable Tannins] results in increased expression of CD36 mRNA (PMID 28843594)
- [Caffeine co-treated with coclaurine co-treated with aegeline co-treated with higenamine co-treated with Yohimbine co-treated with Hydrolyzable Tannins] results in increased expression of CDC14B mRNA (PMID 28843594)
- [Caffeine co-treated with coclaurine co-treated with aegeline co-treated with higenamine co-treated with Yohimbine co-treated with Hydrolyzable Tannins] results in increased expression of CEMIP2 mRNA (PMID 28843594)
- [Caffeine co-treated with coclaurine co-treated with aegeline co-treated with higenamine co-treated with Yohimbine co-treated with Hydrolyzable Tannins] results in decreased expression of CXCL12 mRNA (PMID 28843594)
- [Caffeine co-treated with coclaurine co-treated with aegeline co-treated with higenamine co-treated with Yohimbine co-treated with Hydrolyzable Tannins] results in increased expression of CYP1A2 mRNA (PMID 28843594)
- [Caffeine co-treated with coclaurine co-treated with aegeline co-treated with higenamine co-treated with Yohimbine co-treated with Hydrolyzable Tannins] results in decreased expression of FASN mRNA (PMID 28843594)
- [Caffeine co-treated with coclaurine co-treated with aegeline co-treated with higenamine co-treated with Yohimbine co-treated with Hydrolyzable Tannins] results in increased expression of GCLC mRNA (PMID 28843594)
- [Caffeine co-treated with coclaurine co-treated with aegeline co-treated with higenamine co-treated with Yohimbine co-treated with Hydrolyzable Tannins] results in increased expression of GSR mRNA (PMID 28843594)
- [Caffeine co-treated with coclaurine co-treated with aegeline co-treated with higenamine co-treated with Yohimbine co-treated with Hydrolyzable Tannins] results in increased expression of LPL mRNA (PMID 28843594)
- [Caffeine co-treated with coclaurine co-treated with aegeline co-treated with higenamine co-treated with Yohimbine co-treated with Hydrolyzable Tannins] affects the expression of LSS mRNA (PMID 28843594)
- [Caffeine co-treated with coclaurine co-treated with aegeline co-treated with higenamine co-treated with Yohimbine co-treated with Hydrolyzable Tannins] results in decreased expression of MIR101A mRNA (PMID 28843594)
- [Caffeine co-treated with coclaurine co-treated with aegeline co-treated with higenamine co-treated with Yohimbine co-treated with Hydrolyzable Tannins] affects the expression of MIR122 mRNA (PMID 28843594)
- [Caffeine co-treated with coclaurine co-treated with aegeline co-treated with higenamine co-treated with Yohimbine co-treated with Hydrolyzable Tannins] results in decreased expression of MIR192 mRNA (PMID 28843594)
- [Caffeine co-treated with coclaurine co-treated with aegeline co-treated with higenamine co-treated with Yohimbine co-treated with Hydrolyzable Tannins] results in increased expression of MLXIPL mRNA (PMID 28843594)
- [Caffeine co-treated with coclaurine co-treated with aegeline co-treated with higenamine co-treated with Yohimbine co-treated with Hydrolyzable Tannins] results in increased expression of NQO1 mRNA (PMID 28843594)
- [Caffeine co-treated with coclaurine co-treated with aegeline co-treated with higenamine co-treated with Yohimbine co-treated with Hydrolyzable Tannins] results in increased expression of PLA2G12A mRNA (PMID 28843594)
- [Caffeine co-treated with coclaurine co-treated with aegeline co-treated with higenamine co-treated with Yohimbine co-treated with Hydrolyzable Tannins] results in decreased expression of SCD1 mRNA (PMID 28843594)
- [Caffeine co-treated with coclaurine co-treated with aegeline co-treated with higenamine co-treated with Yohimbine co-treated with Hydrolyzable Tannins] results in decreased expression of THRSP mRNA (PMID 28843594)
- [Caffeine co-treated with coclaurine co-treated with aegeline co-treated with higenamine co-treated with Yohimbine co-treated with Hydrolyzable Tannins] results in increased expression of TXNRD1 mRNA (PMID 28843594)

Effects on cell and tissue processes:
- [Caffeine co-treated with coclaurine co-treated with aegeline co-treated with higenamine co-treated with Yohimbine co-treated with Hydrolyzable Tannins] results in decreased positive regulation of multicellular organism growth (PMID 28843594)
- [Caffeine co-treated with coclaurine co-treated with aegeline co-treated with higenamine co-treated with Yohimbine co-treated with Hydrolyzable Tannins] affects regulation of organ growth, in Liver (PMID 28843594)
- [Caffeine co-treated with coclaurine co-treated with aegeline co-treated with higenamine co-treated with Yohimbine co-treated with Hydrolyzable Tannins] affects regulation of organ growth, in Kidney (PMID 28843594)
